Regulon: Fnr regulon
Organism: Edwardsiella tarda EIB202
Source: RegPrecise 3
Regulator type: Transcription factor
Regulation mode: activator (repressor)
Size: 101 genes in 39 operons
Method: comparative genomics reconstruction; positions are relative to the first gene's start codon
Biological process: Energy metabolism; Anaerobic metabolism
Effector: Oxygen
Regulator family: CRP
Regulator locus tag: ETAE_1744
Regulog: Fnr - Enterobacteriales

Regulated operons:
- cydA-cydB. Site: TTGCGTCAGATCAA at -368 (score 4). Genes: cydA (ETAE_2580): Cytochrome d ubiquinol oxidase subunit I (EC 1.10.3.-); cydB (ETAE_2579): Cytochrome d ubiquinol oxidase subunit II (EC 1.10.3.-).
- upp-uraA2. Site: TTGATTGAGATCAT at -97 (score 4.5). Genes: upp (ETAE_1087): Uracil phosphoribosyltransferase (EC 2.4.2.9); uraA2 (ETAE_1088): Uracil permease.
- hcp-hcr. Site: TTGCGTTATATCAA at -113 (score 4.4). Genes: hcp (ETAE_2215): Hydroxylamine reductase (EC 1.7.-.-); hcr (ETAE_2216): NADH oxidoreductase hcr (EC 1.-.-.-).
- ung. Sites: TTGAGATAGAGCAA at -396 (score 4.1); TTGATCTAAATCAA at -280 (score 5.4); ATGTTTTACATCAA at -227 (score 4.7). Genes: ung (ETAE_2734): Uracil-DNA glycosylase (EC 3.2.2.27).
- sdhC-sdhD-sdhA-sdhB. Site:  at 10 (score 4). Genes: sdhC (ETAE_2588): Succinate dehydrogenase cytochrome b-556 subunit; sdhD (ETAE_2587): Succinate dehydrogenase hydrophobic membrane anchor protein; sdhA (ETAE_2586): Succinate dehydrogenase flavoprotein subunit (EC 1.3.99.1); sdhB (ETAE_2585): Succinate dehydrogenase iron-sulfur protein (EC 1.3.99.1).
- yfiD. Site: TTGCTCTATCTCAA at -27 (score 4.3). Genes: yfiD (ETAE_2732): Stress-induced alternate pyruvate formate-lyase subunit.
- yhjA. Site: TTGACACTTATCAA at -117 (score 4.3). Genes: yhjA (ETAE_1715): Cytochrome c551 peroxidase (EC 1.11.1.5).
- dcuC. Site: TTGACCAATATCAG at -147 (score 4.1). Genes: dcuC (ETAE_1192): C4-dicarboxylate transporter DcuC (TC 2.A.61.1.1).
- aspA-dcuA. Site: TTGAAGAAGATCTA at 19 (score 3.5). Genes: aspA (ETAE_0311): Aspartate ammonia-lyase (EC 4.3.1.1); dcuA (ETAE_0310): C4-dicarboxylate transporter DcuA.
- iadA. Site: CCGACGTCTATCAA at 22 (score 3.4). Genes: iadA (ETAE_1362): Isoaspartyl dipeptidase (EC 3.4.19.5) @ Asp-X dipeptidase.
- glpT-glpQ. Site: GTGATCAAAATCAC at -301 (score 3.8). Genes: glpT (ETAE_3116): Glycerol-3-phosphate transporter; glpQ (ETAE_3117): Glycerophosphoryl diester phosphodiesterase, periplasmic (EC 3.1.4.46).
- tdcA-tdcB-tdcC-tdcD-tdcE. Site: TTGCTCTTTATAAA at -131 (score 3.8). Genes: tdcA (ETAE_0893): Threonine catabolism transcriptional regulator TdcA, LysR family; tdcB (ETAE_0894): Threonine dehydratase, catabolic (EC 4.3.1.19); tdcC (ETAE_0895): L-threonine transporter, anaerobically inducible; tdcD (ETAE_0896): Propionate kinase (EC 2.7.2.15) / Acetate kinase (EC 2.7.2.1); tdcE (ETAE_0897): 2-ketobutyrate formate-lyase (EC 2.3.1.-) / Pyruvate formate-lyase (EC 2.3.1.54).
- ackA. Site: ATGATGTTAATCAT at -93 (score 4.1). Genes: ackA (ETAE_2397): Acetate kinase (EC 2.7.2.1).
- purM-purN. Site: ATGATCTCAATCAA at -186 (score 4.7). Genes: purM (ETAE_1086): Phosphoribosylformylglycinamidine cyclo-ligase (EC 6.3.3.1); purN (ETAE_1085): Phosphoribosylglycinamide formyltransferase (EC 2.1.2.2).
- ybiY-ybiW. Site: TTGATCAAAATCAA at -71 (score 5.2). Genes: ybiY (ETAE_0451): Pyruvate formate-lyase activating enzyme (EC 1.97.1.4); ybiW (ETAE_0450): Pyruvate formate-lyase (EC 2.3.1.54).
- nikA-nikB-nikC-nikD-nikE. Site: TTGATCCATCACAC at -80 (score 3.4). Genes: nikA (ETAE_1379): Nickel ABC transporter, periplasmic nickel-binding protein NikA (TC 3.A.1.5.3); nikB (ETAE_1378): Nickel transport system permease protein NikB (TC 3.A.1.5.3); nikC (ETAE_1377): Nickel transport system permease protein NikC (TC 3.A.1.5.3); nikD (ETAE_1376): Nickel transport ATP-binding protein NikD (TC 3.A.1.5.3); nikE (ETAE_1375): Nickel transport ATP-binding protein NikE (TC 3.A.1.5.3).
- pfkA. Site: CTGACCTGAATCAA at -223 (score 4). Genes: pfkA (ETAE_3450): 6-phosphofructokinase (EC 2.7.1.11).
- ydeJ. Site: TCGCTATGGAACAA at -5 (score 3.4). Genes: ydeJ (ETAE_2862): Competence/damage-inducible protein CinA.
- caiF. Site: ATGATCACCATCAC at -358 (score 3.6). Genes: caiF (ETAE_2672): Transcriptional activatory protein CaiF.
- moeA-moeB. Site: ATGATACAGATCAC at -335 (score 3.8). Genes: moeA (ETAE_1153): Molybdopterin biosynthesis protein MoeA; moeB (ETAE_1152): Molybdopterin biosynthesis protein MoeB.
- glpA-glpB-glpC. Site: TTGCTCCTTATCAA at -78 (score 4.1). Genes: glpA (ETAE_3115): Anaerobic glycerol-3-phosphate dehydrogenase subunit A (EC 1.1.5.3); glpB (ETAE_3114): Anaerobic glycerol-3-phosphate dehydrogenase subunit B (EC 1.1.5.3); glpC (ETAE_3113): Anaerobic glycerol-3-phosphate dehydrogenase subunit C (EC 1.1.5.3).
- ybhK. Site: TTGATACATGTCAC at -92 (score 3.9). Genes: ybhK (ETAE_2348): Predicted transferase, NAD(P)-binding.
- focA-pflB. Site: ATGATCCATGTCAA at -117 (score 4.2). Genes: focA (ETAE_2181): Formate efflux transporter (TC 2.A.44 family); pflB (ETAE_2182): Pyruvate formate-lyase (EC 2.3.1.54).
- caiT-caiA-caiB-caiC-caiD. Site: TTCATTATAATCAC at -230 (score 3.6). Genes: caiT (ETAE_2664): L-carnitine/gamma-butyrobetaine antiporter; caiA (ETAE_2663): Crotonobetainyl-CoA dehydrogenase (EC 1.3.99.-); caiB (ETAE_2662): Crotonobetainyl-CoA:carnitine CoA-transferase (EC 2.8.3.-); caiC (ETAE_2661): Crotonobetaine carnitine-CoA ligase (EC 6.3.2.-); caiD (ETAE_2660): Carnitine racemase (EC 5.-.-.-) / Carnitinyl-CoA dehydratase (EC 4.2.1.-).
- ETAE_2843-dcuB. Site: TTATTTTTTATTAA at -271 (score 3.4). Genes: ETAE_2843: hypothetical protein; dcuB (ETAE_2844): C4-dicarboxylate transporter DcuB.
- nuoA-nuoB-nuoD-nuoE-nuoF-nuoG-nuoH-nuoI-nuoJ-nuoK-nuoL-nuoM-nuoN. Site: TTGATGTAAACGAA at -292 (score 3.7). Genes: nuoA (ETAE_2385): NADH ubiquinone oxidoreductase chain A (EC 1.6.5.3); nuoB (ETAE_2384): NADH-ubiquinone oxidoreductase chain B (EC 1.6.5.3); nuoD (ETAE_2383): NADH-ubiquinone oxidoreductase chains C and D (EC 1.6.5.3); nuoE (ETAE_2382): NADH-ubiquinone oxidoreductase chain E (EC 1.6.5.3); nuoF (ETAE_2381): NADH-ubiquinone oxidoreductase chain F (EC 1.6.5.3); nuoG (ETAE_2380): NADH-ubiquinone oxidoreductase chain G (EC 1.6.5.3); nuoH (ETAE_2379): NADH-ubiquinone oxidoreductase chain H (EC 1.6.5.3); nuoI (ETAE_2378): NADH-ubiquinone oxidoreductase chain I (EC 1.6.5.3); nuoJ (ETAE_2377): NADH-ubiquinone oxidoreductase chain J (EC 1.6.5.3); nuoK (ETAE_2376): NADH-ubiquinone oxidoreductase chain K (EC 1.6.5.3); nuoL (ETAE_2375): NADH-ubiquinone oxidoreductase chain L (EC 1.6.5.3); nuoM (ETAE_2374): NADH-ubiquinone oxidoreductase chain M (EC 1.6.5.3); nuoN (ETAE_2373): NADH-ubiquinone oxidoreductase chain N (EC 1.6.5.3).
- ansB. Site: ATGAAGTTAGTCAA at 0 (score 3.7). Genes: ansB (ETAE_2179): L-asparaginase (EC 3.5.1.1).
- pstS-pstC-pstA-pstB-phoU. Site: TTTACTGTCATCAA at -93 (score 3.8). Genes: pstS (ETAE_3538): Phosphate ABC transporter, periplasmic phosphate-binding protein PstS (TC 3.A.1.7.1); pstC (ETAE_3539): Phosphate transport system permease protein PstC (TC 3.A.1.7.1); pstA (ETAE_3540): Phosphate transport system permease protein PstA (TC 3.A.1.7.1); pstB (ETAE_3541): Phosphate transport ATP-binding protein PstB (TC 3.A.1.7.1); phoU (ETAE_3542): Phosphate transport system regulatory protein PhoU.
- icdA. Site: TTTTATTAAATCAA at -73 (score 3.9). Genes: icdA (ETAE_2050): Isocitrate dehydrogenase (EC 1.1.1.42).
- pdhR-aceE-aceF-lpdA. Sites: TTGATTGTTAACAA at -165 (score 4.5); ATGATTTACATCAA at -139 (score 5). Genes: pdhR (ETAE_0658): Pyruvate dehydrogenase complex transcriptional regulator PdhR, GntR family; aceE (ETAE_0659): Pyruvate dehydrogenase E1 component (EC 1.2.4.1); aceF (ETAE_0660): Dihydrolipoamide acetyltransferase component of pyruvate dehydrogenase complex (EC 2.3.1.12); lpdA (ETAE_0662): Dihydrolipoamide dehydrogenase of pyruvate dehydrogenase complex (EC 1.8.1.4).
- nrdD-nrdG. Site: TTGATTCAGGTCAA at -196 (score 4.7). Genes: nrdD (ETAE_0423): Ribonucleotide reductase of class III (anaerobic), large subunit (EC 1.17.4.2); nrdG (ETAE_0422): Ribonucleotide reductase of class III (anaerobic), activating protein (EC 1.97.1.4).
- ndh. Site: TTGATTTGAATCAA at -162 (score 5.1). Genes: ndh (ETAE_2070): NADH dehydrogenase (EC 1.6.99.3).
- glgC-glgB-glgX-glgC-glgA-glgP. Site: TTCATTTATATCAA at -153 (score 4.8). Genes: glgC (ETAE_3306): Glucose-1-phosphate adenylyltransferase (EC 2.7.7.27); glgB (ETAE_3307): 1,4-alpha-glucan (glycogen) branching enzyme, GH-13-type (EC 2.4.1.18); glgX (ETAE_3308): Glycogen debranching enzyme (EC 3.2.1.-); glgC (ETAE_3309): Glucose-1-phosphate adenylyltransferase (EC 2.7.7.27); glgA (ETAE_3310): Glycogen synthase, ADP-glucose transglucosylase (EC 2.4.1.21); glgP (ETAE_3311): Glycogen phosphorylase (EC 2.4.1.1).
- ccmC-ccmD-ccmE-ccmF-ccmG-ccmH-ccmI. Site: TTATTGTATATAAA at -114 (score 3.5). Genes: ccmC (ETAE_2459): Cytochrome c-type biogenesis protein CcmC, putative heme lyase for CcmE; ccmD (ETAE_2458): Cytochrome c-type biogenesis protein CcmD, interacts with CcmCE; ccmE (ETAE_2457): Cytochrome c-type biogenesis protein CcmE, heme chaperone; ccmF (ETAE_2456): Cytochrome c heme lyase subunit CcmF; ccmG (ETAE_2455): Cytochrome c-type biogenesis protein CcmG/DsbE, thiol:disulfide oxidoreductase; ccmH (ETAE_2454): Cytochrome c heme lyase subunit CcmL / Cytochrome c heme lyase subunit CcmH; ccmI (ETAE_2453): Cytochrome c heme lyase subunit CcmL / Cytochrome c heme lyase subunit CcmH.
- ccmA-ccmB. Sites: TTGCTATATATCAG at -396 (score 4.3); GCGATTAAAATCAG at 5 (score 3.5). Genes: ccmA (ETAE_2461): ABC transporter involved in cytochrome c biogenesis, ATPase component CcmA; ccmB (ETAE_2460): ABC transporter involved in cytochrome c biogenesis, CcmB subunit.
- moaA-moaC-moaD-moaE. Site: GTGACATGTATCAA at -380 (score 3.9). Genes: moaA (ETAE_2347): Molybdenum cofactor biosynthesis protein MoaA; moaC (ETAE_2346): Molybdenum cofactor biosynthesis protein MoaC; moaD (ETAE_2345): Molybdenum cofactor biosynthesis protein MoaD; moaE (ETAE_2344): Molybdenum cofactor biosynthesis protein MoaE.
- arcA. Site: TTGATATATGTCAA at -300 (score 5.1). Genes: arcA (ETAE_0561): Aerobic respiration control protein arcA.
- fnr. Sites: GTGCTATACATCAC at -133 (score 3.4); TTGACCGATATCAA at -33 (score 4.6). Genes: fnr (ETAE_1744): Fumarate and nitrate reduction regulatory protein.
- ompW. Site: TTGATGTCTATCAA at -157 (score 4.9). Genes: ompW (ETAE_1528): outer membrane protein W; colicin S4 receptor; putative transporter.
